A lipid-related gene of Rattus norvegicus (LIPID MAPS Proteome Database).

EC Number: 2.3.1.225
Catalytic Activity: Palmitoyl-CoA + [protein]-L-cysteine = [protein]-S-palmitoyl-L-cysteine + CoA
Similarity: Belongs to the DHHC palmitoyltransferase family
Similarity: Contains 1 DHHC-type zinc finger
Similarity: Contains 5 ANK repeats
Similarity: Contains DHHC-type zinc finger
GO function: protein-cysteine S-palmitoyltransferase activity (IEA); zinc ion binding (IEA)
GO component: integral component of membrane (IEA)
Domains: Ankyrin repeat; Ankyrin repeat-containing domain; Zinc finger, DHHC-type, palmitoyltransferase

This is Zdhhc17, zinc finger, DHHC-type containing 17 (Rattus norvegicus).